CPD-17916 (cpd36631) in ModelSEED biochemistry

formula C17H31N2O9PRS, charge -2; SMILES *[NH2+][C@@H](COP(=O)([O-])OCC(C)(C)[C@@H](O)C(=O)NCCC(=O)NCCSC(=O)[C@H](O)C(C)CC)C(*)=O

Synonyms: an R-2-hydroxy-3-methylpentanoyl-[acp]; an R-Hmp-ACP; an R-Hmp-[acp]

MetaCyc CPD-17916

Formed in:
- ATP + ACP + 2-hydroxy-3-methyl-valeric acid <=> PPi + AMP + H+ + CPD-17916 (rxn44008)
Consumed in:
- ATP + S-Adenosyl-L-methionine + L-Valine + CPD-17916 <=> PPi + AMP + S-Adenosyl-homocysteine + 2 H+ + CPD-17917 (rxn47663)